Text mining of the figure suggests these Homo sapiens genes: ABCA1, BACE1, ABCG1, NPC1L1, ABCG8, ABCG5

Caption: Pathway of dietary phytosterol assimilation in humans. Phytosterols and dietary cholesterol are mainly absorbed in the intestine through NPC1L1 transporter. After absorption, sterols are esterified by ACAT and transported to the liver in the form of chylomicrons. The unesterified sterols are pumped out by ABCG5/ABCG8 transporters. The plasma efflux of sterols is regulated by ABCA1, which is involved in the assembly of HDL-like particles with the assimilated sterols. In liver, phytosterols stimulate LXR receptors regulating ApoE expression required for HDL and LDL assembly and uptake. Stimulated LXR receptors upregulate ABCG5/G8 transporters and augment sterol absorption. The exported HDL-like particles containing phytosterols are taken up by SR-IB receptors expressed on the liver, adrenal, and brain surface. SR-B1 has a crucial role in the flux of phytosterols across the BBB. ABCA1/ABCG1 transporters present on astrocytes and the basolateral side of the cerebral endothelium also assist in the transfer of phytosterols. Inside the brain, PS exert a positive effect on brain function by escalating A-β plaque clearance, increasing re-myelination besides reducing neuro inflammation and BACE 1 activity. Abbreviations: ABC, ATP-binding cassette transporters; A-β, Amyloid-β; ACAT, Acyl-coenzyme A cholesterol acyl transferase; ApoE, Apolipoprotein E; BACE1, β-Secretase 1; HDL, High-density lipoprotein; SR-B1, Scavenger receptor class B type 1; LDL, Low-density lipoprotein; LXR, Liver X receptor; NPC1L1, Niemann-Pick C1 like 1 protein; PS, Phytosterols.
Paper: Phytosterols: Potential Metabolic Modulators in Neurodegenerative Diseases. Niti Sharma, et al. Int J Mol Sci. 2021 Nov;22(22):12255. PMC8618769, F2
Pathway figure: Phytosterols: Potential Metabolic Modulators in Neurodegenerative Diseases
